# Amsacrine Drug Metabolism Action Pathway (PW144404)

Organism: Homo sapiens
Category: Drug Action

## Compounds and other labels in the diagram
Amsacrine